MNXR203580: reaction in the MetaNetX namespace

Reaction: (2E)-geranyl diphosphate (MNXM100) + hydroquinone (MNXM376) = diphosphate (MNXM11) + (2E)-geranylhydroquinone (MNXM3603)
Mass and charge balanced.

The same reaction in each source database:
- Rhea 82475: hydroquinone + (2E)-geranyl diphosphate = (2E)-geranylhydroquinone + diphosphate
